Transcription factor asR3 (gene ASR3, UniProt A0A2U8U2K7, HMDBP12638); also called Xenovulene A biosynthesis cluster protein R3

Organism: Sarocladium sp. 'schorii'
Specific function: Transcription factor; part of the gene cluster that mediates the biosynthesis of xenovulene A, an unusual meroterpenoid that has potent inhibitory effects on the human gamma-aminobutyrate A (GABAA) benzodiazepine receptor.
Domains: Zn_clus (PF00172), Fungal_trans (PF04082)

Associated metabolites:
Benzodiazepine

Gene Ontology:
Biological process: transcription, DNA-dependent
Cellular component: nucleus
Molecular function: zinc ion binding; DNA binding; DNA-binding transcription factor activity, RNA polymerase II-specific

References:
PMID 17912413, PMID 29773797, PMID 9262310, PMID 20552126